microRNA: hsa-miR-3194-5p
Species: Homo sapiens
Database: miRTarBase
Content: experimentally tested microRNA to target interactions; genes are those of the organism named

Weak evidence from HITS-CLIP, PMID 19536157 (11):
- APOL6 (apolipoprotein L6)
- COA4 (cytochrome c oxidase assembly factor 4 homolog)
- HIVEP3 (HIVEP zinc finger 3)
- KBTBD11 (kelch repeat and BTB domain containing 11)
- LDLRAD4 (low density lipoprotein receptor class A domain containing 4)
- NUDT18 (nudix hydrolase 18)
- RAC3 (Rac family small GTPase 3)
- TOM1 (target of myb1 membrane trafficking protein)
- WDR41 (WD repeat domain 41)
- ZBTB43 (zinc finger and BTB domain containing 43)
- ZNRF1 (zinc and ring finger 1)

Weak evidence from HITS-CLIP, PMID 23313552 (6):
PSMB7, TRIOBP, MEAF6, KLHL26, SLC39A1, CEMIP2

Weak evidence from HITS-CLIP, PMID 23824327 (14):
- ARPC2 (actin related protein 2/3 complex subunit 2)
- CIMIP5 (ciliary microtubule inner protein 5)
- CXCR2 (C-X-C motif chemokine receptor 2)
- GK5 (glycerol kinase 5)
- LYVE1 (lymphatic vessel endothelial hyaluronan receptor 1)
- NGDN (neuroguidin)
- NODAL (nodal growth differentiation factor)
- PGRMC1 (progesterone receptor membrane component 1)
- PSME3IP1 (proteasome activator subunit 3 interacting protein 1)
- SRGAP2 (SLIT-ROBO Rho GTPase activating protein 2)
- SVOP (SV2 related protein)
- TET3 (tet methylcytosine dioxygenase 3)
- TMEM134 (transmembrane protein 134)
- WNT9A (Wnt family member 9A)

Weak evidence from PAR-CLIP, PMID 20371350 (7):
- CENPP (centromere protein P)
- KLF13 (KLF transcription factor 13)
- RAB8A (RAB8A, member RAS oncogene family)
- TMC5 (transmembrane channel like 5)
- VPS8 (VPS8 subunit of CORVET complex)
- ZDHHC18 (zDHHC palmitoyltransferase 18)
- ZWINT (ZW10 interacting kinetochore protein)

Weak evidence from PAR-CLIP, PMID 22012620 (3):
SLC12A7 TMEM184B TNFRSF10D

Weak evidence from PAR-CLIP, PMID 22100165 (2):
- LINC02872 (long independently transcribed non-coding RNA 2872)
- ZC3H12A (zinc finger CCCH-type containing 12A)

Weak evidence from PAR-CLIP, PMID 22291592 (4):
- CHD1 (chromodomain helicase DNA binding protein 1)
- ZNF280D (zinc finger protein 280D)
- SLC39A2 (solute carrier family 39 member 2)
- KCNIP2 (potassium voltage-gated channel interacting protein 2)

Weak evidence from PAR-CLIP, PMID 23446348 (8):
ATCAY, CLMB, DIP2A, PPIB, SLC28A1, STOML1, TRPV2, ZNF665

Weak evidence from PAR-CLIP, PMID 23592263 (13):
- APC2 (APC regulator of Wnt signaling pathway 2)
- BLCAP (BLCAP apoptosis inducing factor)
- DUSP2 (dual specificity phosphatase 2)
- EMC7 (ER membrane protein complex subunit 7)
- IAH1 (isoamyl acetate hydrolyzing esterase 1 (putative))
- MLLT1 (MLLT1 super elongation complex subunit)
- MRPS23 (mitochondrial ribosomal protein S23)
- PRX (periaxin)
- SFMBT2 (Scm like with four mbt domains 2)
- SLC38A9 (solute carrier family 38 member 9)
- SLC7A1 (solute carrier family 7 member 1)
- STARD3 (StAR related lipid transfer domain containing 3)
- SYNJ2BP (synaptojanin 2 binding protein)

Weak evidence from PAR-CLIP, PMID 24398324 (1):
- PLCG2 (phospholipase C gamma 2)

Weak evidence from PAR-CLIP, PMID 26701625 (9):
ACTG1, AJAP1, CSK, CTXN1, DUS2, G3BP2, HIF1AN, POTEG, POTEM

Weak evidence from PAR-CLIP, PMID 27292025 (7):
- ANKMY1 (ankyrin repeat and MYND domain containing 1)
- AP1G1 (adaptor related protein complex 1 subunit gamma 1)
- CELF1 (CUGBP Elav-like family member 1)
- ISY1 (ISY1 spliceosome associated protein)
- NEURL1 (neuralized E3 ubiquitin protein ligase 1)
- PRRT2 (proline rich transmembrane protein 2)
- SPNS3 (SPNS lysolipid transporter 3, sphingosine-1-phosphate (putative))
